Discovery and biological evaluation of Phthalazines as novel non-kinase TGFB pathway inhibitors
Discovery and biological evaluation of Phthalazines as novel non-kinase TGFβ pathway inhibitors. Anupreet Kharbanda, et al. Eur J Med Chem. ;223:113660-113660. PMC9472513, F1

TGFβ signaling pathway via SMAD-TGFβ ligand binds to transmembrane TGFβ type-II receptor (TGFβRII) and induces its phosphorylation, followed by autophosphorylation of TGFβ type-I (TGFβRI) receptor forming a heterotetrameric receptor complex with two type I receptors and two type II receptors. Activated TGFβRI initiates TGFβ/Smad signaling by phosphorylating receptor-associated Smads (R-Smads), Smad2, and Smad3. The activated R-Smads form a complex with Co-Smad and shuttles into the nucleus, binding to DNA at Smad-binding element in the promoter region of the TGFβ targeted gene. TGFβ receptor complex can also activate non-smad dependent pathways like Ras/ERK pathway, PI3K/AKT pathway, etc.
